# AcrR regulon

Organism: Roseiflexus sp. RS-1
Source: RegPrecise 3
Regulator type: Transcription factor
Regulation mode: repressor
Size: 4 genes in 1 operons
Method: comparative genomics reconstruction; positions are relative to the first gene's start codon

Regulated operons:
- acrR-acrA-salX-salY. Site: ATTCCTGACCGTTCGGTAAAGTGG at -94 (score 6.7). Genes: acrR (RoseRS_0266): Predicted transcriptional regulator of multidrug efflux transporter, TetR family; acrA (RoseRS_0267): Probable multidrug efflux system from RND family, membrane fusion protein; salX (RoseRS_0268): ABC transporter related protein SalX; salY (RoseRS_0269): Putative cell division protein SalY.

Biological process: Multidrug efflux; Multidrug resistance
Regulator family: TetR
Regulator locus tag: RoseRS_0266
Regulog: AcrR - Chloroflexia
